Regulog: AgaR - Clostridia-1
Species: Clostridia-1
Database: RegPrecise 3
Biological process: N-acetylgalactosamine utilization
Regulator family: GntR/Others
Regulator type: Transcription factor
Genomes: Clostridium beijerincki NCIMB 8052 (8 genes); Clostridium perfringens ATCC 13124 (3 genes); Clostridium novyi NT (12 genes); Clostridium butyricum 5521 (16 genes)
Most common sites: CAAGTGGTAATTACCACTAA, AAACTGATAATGTCCACTTA, TAAGTGGACATTATCAGTTT, TTAGTGGTAATTACCACTTG, AAACTGGTAGTATCCAGTTA, TAACTTGTAATAACATCATT

Regulated gene orthologs, most conserved first:
- agaA (N-acetylgalactosamine-6-phosphate deacetylase (EC 3.5.1.25)): 3 of 4 genomes (Cbei_4564, NT01CX_0291, CBY_3472)
- agaR (Transcriptional regulator of N-Acetylgalactosamine utilization, GntR family): 3 of 4 genomes (Cbei_4563, NT01CX_0302, CBY_3476)
- agaS (Galactosamine-6-phosphate isomerase (EC 5.3.1.-)): 3 of 4 genomes (CPF_2961, NT01CX_0292, CBY_3477)
- agaY (Tagatose 1,6-diphosphate aldolase (EC 4.1.2.40)): 3 of 4 genomes (CPF_2962, NT01CX_0290, CBY_3479)
- Cbei_4539 (Putative transcriptional regulator with PTS regulatory domain): 2 of 4 genomes (Cbei_4539, CBY_3030)
- Cbei_4538 (PTS system, cellobiose-specific IIB component (EC 2.7.1.69)): 2 of 4 genomes (Cbei_4538, CBY_3031)
- Cbei_4537 (PTS system, lichenan-, cellobiose-specific IIA component (EC 2.7.1.69); PTS system, cellobiose-specific IIC component (EC 2.7.1.69)): 2 of 4 genomes (Cbei_4537, CBY_3032)
- agaK (Predicted N-acetylgalactosamine kinase (EC 2.7.1.157)): 2 of 4 genomes (Cbei_4536, CBY_3033)
- Cbei_4535 (PTS system, cellobiose-specific IIC component (EC 2.7.1.69)): 2 of 4 genomes (Cbei_4535, CBY_3035)
- agaK2 (Predicted N-acetylgalactosamine kinase (EC 2.7.1.157)): 2 of 4 genomes (CPF_2149, NT01CX_0296)
- nagB (Glucosamine-6-phosphate deaminase (EC 3.5.99.6)): 1 of 4 genomes (Cbei_4562)
- Cbei_1383 (Predicted N-acetylgalactosamine permease): 1 of 4 genomes (NT01CX_0301)
- NT01CX_0300 (N-acetylglucosamine-6-sulfatase): 1 of 4 genomes (NT01CX_0300)
- agaZ (Tagatose-6-phosphate kinase (EC 2.7.1.144) / 1-phosphofructokinase (EC 2.7.1.56)): 1 of 4 genomes (NT01CX_0289)
- NT01CX_0299 (Predicted N-acetylgalactosamine permease): 1 of 4 genomes (NT01CX_0299)
- NT01CX_0297 (N-acetylgalactosamine 6-sulfate sulfatase): 1 of 4 genomes (NT01CX_0297)
- CBY_3473 (PTS system, N-acetylgalactosamine- and galactosamine-specific IIB component (EC 2.7.1.69)): 1 of 4 genomes (CBY_3473)
- CBY_3474 (PTS system, N-acetylgalactosamine- and galactosamine-specific IIC component (EC 2.7.1.69)): 1 of 4 genomes (CBY_3474)
- CBY_3475 (PTS system, N-acetylgalactosamine- and galactosamine-specific IID component (EC 2.7.1.69)): 1 of 4 genomes (CBY_3475)
- CBY_3478 (PTS system, N-acetylgalactosamine- and galactosamine-specific IIA component (EC 2.7.1.69)): 1 of 4 genomes (CBY_3478)
- agaA2 (N-acetylgalactosamine-6-phosphate deacetylase (EC 3.5.1.25)): 1 of 4 genomes (CBY_3029)
- PF05913 (Bacterial protein of unknown function (DUF871)): 1 of 4 genomes (CBY_3034)
